hsa-miR-510-3p
Mus musculus, miRTarBase

Content: experimentally tested microRNA to target interactions; genes are those of the organism named

Weak evidence from HITS-CLIP聽, PMID 24038734 (1):
Mill2
